Glycine biosynthesis in Chlorobium phaeobacteroides (strain BS1)

Class: Amino-acid biosynthesis

Sub-pathway: glycine from L-serine
Step 1 of 1: Serine hydroxymethyltransferase, gene glyA (Cphamn1_0630), UniProt B3EMW0, EC 2.1.2.1
  (6R)-5,10-methylene-5,6,7,8-tetrahydrofolate + glycine + H2O = (6S)-5,6,7,8-tetrahydrofolate + L-serine [RHEA:15481]
  Cofactors: pyridoxal 5'-phosphate
  Location: Cytoplasm
  Function: Catalyzes the reversible interconversion of serine and glycine with tetrahydrofolate (THF) serving as the one-carbon carrier. This reaction serves as the major source of one-carbon groups required for the biosynthesis of purines, thymidylate, methionine, and other important biomolecules. Also exhibits THF-independent aldolase activity toward beta-hydroxyamino acids, producing glycine and aldehydes, via a retro-aldol mechanism.
  Evidence for the pathway: by sequence model
